Pathway figure: MAPK Signaling Pathway
Paper: Survival associated pathway identification with group Lp penalized global AUC maximization. Zhenqiu Liu, et al. Algorithms Mol Biol. 2010;5:30-30. PMC2930641, F2
Text mining of the figure suggests these Homo sapiens genes: NGF, BDNF, EGF, EGFR, MPI, ELK1, PGF, GRB2, RAF1, SRF, MOS, NF1, FLNA, JUND, PAK2, PAK1, TRAF2, FAS, DAXX, MAX, TAB1, MEF2C, CD14, TAB2, TRAF6, ECSIT, CDC25B, NLK
Text mining of the figure suggests these Mus musculus genes: Ngf, Bdnf, Egf, Egfr, Mpi, Pgf, Grb2, ras, Raf1, Srf, Mos, Nf1, Flna, Jund, Pak2, Pak1, thf, Traf2, Il1, Fasl, Fas, Daxx, Max, Tab1, Mef2c, Cd14, Tab2, Traf6, Ecsit, Cdc25b, Nlk

Caption: MAPK Signaling Pathway. MAPK signaling pathway and the associated genes. Genes in red are highly expressed in patients who died earlier and genes in yellow are highly expressed in patients who lived longer.
